ARNT2 (aryl-hydrocarbon receptor nuclear translocator 2)
Signalling relations curated in SPIKE. Organism: Homo sapiens.

- Upstream: ATF1 activates (+) ARNT2 by transcription regulation [Jishage 2003, PMID 12527906]
- Interacts with: USP7 (IP) [PMID 16713569]; BCL6 (Y2H) [PMID 17145710]; SIM2 (IP) [PMID 16713569]